PSG11 (Homo sapiens): relations recorded in Comparative Toxicogenomics Database

PSG11 is affected by 3,3',5,5'-tetrabromobisphenol A [PMID 31675489]; Copper [PMID 24690739]; aflatoxin B1 [PMID 27153756, 30157460]; amphotericin B [PMID 28534445]; benzo[a]pyrene [PMID 27901495]; beta-naphthoflavone [PMID 32858204]; bisphenol A [PMID 31675489]; decabromodiphenyl ether [PMID 31675489]; disulfiram [PMID 24690739]; silicon dioxide [PMID 25895662]; testosterone [PMID 33359661].